1,4-dihydroxy-2-naphthoate polyprenyltransferase
Rhea reaction RHEA:44816

Enzyme classification: EC 2.5.1.74, 1,4-dihydroxy-2-naphthoate polyprenyltransferase
Equation: all-trans-dodecaprenyl diphosphate + 1,4-dihydroxy-2-naphthoate + H(+) = 2-demethylmenaquinol-12 + CO2 + diphosphate
Left side:
- all-trans-dodecaprenyl diphosphate [all-trans-dodecaprenyl diphosphate(3−)]: CHEBI:84602; formula C60H97O7P2, charge -3; SMILES CC(C)=CCC/C(C)=C/CC/C(C)=C/CC/C(C)=C/CC/C(C)=C/CC/C(C)=C/CC/C(C)=C/CC/C(C)=C/CC/C(C)=C/CC/C(C)=C/CC/C(C)=C/CC/C(C)=C/COP(=O)([O-])OP(=O)([O-])[O-]
- 1,4-dihydroxy-2-naphthoate: CHEBI:11173; formula C11H7O4, charge -1; SMILES O=C([O-])c1cc(O)c2ccccc2c1O
- H(+) [hydron]: CHEBI:15378; formula H, charge 1; SMILES [H+]
Right side:
- 2-demethylmenaquinol-12: CHEBI:84551; formula C70H104O2, charge 0; SMILES CC(C)=CCC/C(C)=C/CC/C(C)=C/CC/C(C)=C/CC/C(C)=C/CC/C(C)=C/CC/C(C)=C/CC/C(C)=C/CC/C(C)=C/CC/C(C)=C/CC/C(C)=C/CC/C(C)=C/Cc1cc(O)c2ccccc2c1O
- CO2 [carbon dioxide]: CHEBI:16526; formula CO2, charge 0; SMILES O=C=O
- diphosphate [diphosphate(3−)]: CHEBI:33019; formula HO7P2, charge -3; SMILES O=P([O-])([O-])OP(=O)([O-])O
Reaction SMILES (left to right): CC(C)=CCC/C(C)=C/CC/C(C)=C/CC/C(C)=C/CC/C(C)=C/CC/C(C)=C/CC/C(C)=C/CC/C(C)=C/CC/C(C)=C/CC/C(C)=C/CC/C(C)=C/CC/C(C)=C/COP(=O)([O-])OP(=O)([O-])[O-].O=C([O-])C1=C(O)C2=C(C=CC=C2)C(O)=C1.[H+]>>CC(C)=CCC/C(C)=C/CC/C(C)=C/CC/C(C)=C/CC/C(C)=C/CC/C(C)=C/CC/C(C)=C/CC/C(C)=C/CC/C(C)=C/CC/C(C)=C/CC/C(C)=C/CC/C(C)=C/CC1=C(O)C2=CC=CC=C2C(O)=C1.O=C=O.O=P([O-])([O-])OP(=O)([O-])O
Status: approved, chemically balanced.
Gene Ontology function: GO:0046428 1,4-dihydroxy-2-naphthoate polyprenyltransferase activity
Cross-references: MetaCyc RXN-9360
Specific form of: an all-trans-polyprenyl diphosphate + 1,4-dihydroxy-2-naphthoate + H(+) = a 2-demethylmenaquinol + CO2 + diphosphate (RHEA:26478)
